Relationship between the regulation of TFPI2 expression in cancer cells and host cells
Reassessing the Role of Tissue Factor Pathway Inhibitor 2 in Neoplastic and Non-Neoplastic Lesions. Hiroshi Kobayashi, et al. Cancers (Basel). 2025 May;17(9). PMC12071115, F2

Relationship between the regulation of TFPI2 expression in cancer cells and host cells. The signaling pathway constituents numbered 1 to 21 in the figure are described in sections of the text labeled as Figure 2(1,2), and so forth. Arrows denote activation, while T-shaped symbols represent inhibition. ACTN4, actinin 4; AP-1, activator protein 1; AP-2α, activator protein 2 alpha; CLIP1, CAP-Gly domain-containing linker protein 1 (CLIP1); COX-2, cyclooxygenase-2; DNMT1, DNA methyltransferase 1; EGF, epidermal growth factor; ERK, extracellular signal-regulated kinase; HGF, hepatocyte growth factor; IL-10, interleukin-10; JNK, c-Jun N-terminal kinase; MAPK, mitogen-activated protein kinase; MBD3, methyl-CpG-binding domain protein 3; MMP, matrix metalloproteinase; MYH9, myosin 9; MITF, melanocyte-induced transcription factor; NF-κB, nuclear factor kappa B; PPARγ, peroxisome proliferator-activated receptor gamma; PSAP, prosaposin; SLUG, snail family transcriptional repressor 2; TAM, tumor-associated macrophages; TFPI2, tissue factor pathway inhibitor 2; TGF-β, transforming growth factor beta; TGFBI, transforming growth factor beta-induced; TIRAP, TIR domain containing adaptor protein; TMPRSS4, transmembrane protease serine 4; uPA, urokinase-type plasminogen activator; VEC, vascular endothelial cells; VEGF, vascular endothelial growth factor; VSMC, vascular smooth muscle cells

Possible Homo sapiens genes, matched automatically to the figure's text: TMPRSS4, PSAP, MYH9, CCND1, ACTN4, CLIP1, TIRAP, EGF, HGF, MBD3, MITF, DNMT1, TGFBI, TAM
